IGF1R: innate immunity interactions
Curated in InnateDB. Organism: Homo sapiens.

GHR and JAK2 physically associate with IGF1R (physical association). anti bait coimmunoprecipitation, epithelial cell, prostate cancer cell line, PMID 25211187
GHR physically associates with IGF1R (physical association). anti bait coimmunoprecipitation, epithelial cell, prostate cancer cell line, PMID 25211187